Glycolysis/Gluconeogenesis in Escherichia coli O157:H7 str. Sakai
Subsystem of iECs_1301, a genome-scale metabolic model of Escherichia coli O157:H7 str. Sakai. It holds 22 reactions and 32 genes.

- D-Glycerate 2-phosphate <=> H2O + Phosphoenolpyruvate in the cytosol. Enolase (EC 4.2.1.11), encoded by ECs3639.
- ADP + H+ + Phosphoenolpyruvate => ATP + Pyruvate in the cytosol. Pyruvate kinase (EC 2.7.1.40), encoded by ECs2564 or ECs2383.
- CoA + NAD+ + Pyruvate => Acetyl-CoA + CO2 + NADH in the cytosol. Pyruvate dehydrogenase (EC 1.8.1.4, 1.2.1.51, 1.2.4.1, 2.3.1.12), encoded by ECs0118 and ECs0119 and ECs0120.
- ATP + H2O + Pyruvate => AMP + 2 H+ + Phosphoenolpyruvate + Phosphate in the cytosol. Phosphoenolpyruvate synthase (EC 2.7.9.2), encoded by ECs2409.
- D-Glucose 1-phosphate + H2O => D-Glucose + Phosphate in the periplasm. Glucose-1-phosphatase (EC 3.1.3.10), encoded by ECs1158.
- D-Glycerate 2-phosphate <=> 3-Phospho-D-glycerate in the cytosol. Phosphoglycerate mutase (EC 5.4.2.1, 5.4.2.11, 5.4.2.12), encoded by ECs4490 or ECs5353 or ECs0783.
- 3-Phospho-D-glycerate + ATP <=> 3-Phospho-D-glyceroyl phosphate + ADP in the cytosol. Phosphoglycerate kinase (EC 2.7.2.3), encoded by ECs3797.
- Glyceraldehyde 3-phosphate + NAD+ + Phosphate <=> 3-Phospho-D-glyceroyl phosphate + H+ + NADH in the cytosol. Glyceraldehyde-3-phosphate dehydrogenase (EC 1.2.1.12, 1.2.1.59), encoded by ECs2488.
- D-Fructose 6-phosphate <=> Dihydroxyacetone + Glyceraldehyde 3-phosphate in the cytosol. Fructose 6-phosphate aldolase (EC 4.1.2), encoded by ECs0903 or ECs4875.
- D-Fructose 1,6-bisphosphate <=> Dihydroxyacetone phosphate + Glyceraldehyde 3-phosphate in the cytosol. Fructose-bisphosphate aldolase (EC 4.1.2.13), encoded by ECs2900 or ECs2482 or ECs3796.
- Dihydroxyacetone phosphate <=> Glyceraldehyde 3-phosphate in the cytosol. Triose-phosphate isomerase (EC 5.3.1.1), encoded by ECs4844.
- D-Glucose 6-phosphate + H2O => D-Glucose + Phosphate in the cytosol. Glucose-6-phosphate phosphatase (EC 3.1.3.9, 3.1.3.58), encoded by ECs0899.
- ATP + D-Glucose => ADP + D-Glucose 6-phosphate + H+ in the cytosol. Hexokinase (D-glucose:ATP) (EC 2.7.1.1, 2.7.1.2), encoded by ECs3268.
- D-Glucose 6-phosphate <=> D-Fructose 6-phosphate in the cytosol. Glucose-6-phosphate isomerase (EC 5.3.1.9), encoded by ECs5008.
- ATP + D-Fructose 6-phosphate => ADP + D-Fructose 1,6-bisphosphate + H+ in the cytosol. Phosphofructokinase (EC 2.7.1.11), encoded by ECs4841 or ECs2429.
- D-Fructose 1,6-bisphosphate + H2O => D-Fructose 6-phosphate + Phosphate in the cytosol. Fructose-bisphosphatase (EC 3.1.3.11), encoded by ECs4850 or ECs5209 or ECs3806.
- ADPglucose => ADP + Glycogen + H+ in the cytosol. Glycogen synthase (ADPGlc) (EC 2.4.1.21), encoded by ECs4274.
- Glycogen => Branching glycogen in the cytosol. 1,4-alpha-glucan branching enzyme (glycogen -> bglycogen) (EC 2.4.1.18), encoded by ECs4277.
- Branching glycogen => Glycogen in the cytosol. Glycogen debranching enzyme (bglycogen -> glycogen) (EC 2.4.1.18), encoded by ECs4276.
- Glycogen + Phosphate => D-Glucose 1-phosphate in the cytosol. Glycogen phosphorylase, encoded by ECs4259.
- ATP + D-Glucose 1-phosphate + H+ => ADPglucose + Diphosphate in the cytosol. Glucose-1-phosphate adenylyltransferase (EC 2.7.7.27), encoded by ECs4275.
- Branching glycogen + Phosphate => D-Glucose 1-phosphate in the cytosol. Glycogen phosphorylase (EC 2.4.1.1), encoded by ECs4259.